Causal activity model. Organism: Saccharomyces cerevisiae S288C.

1. aspartate kinase activity, enabled by HOM3 [automatically integrated combinatorial: GO_REF:0000123]
   L-aspartate(1-) + ATP(4-) => ADP(3-) + 4-phosphonato-L-aspartic acid(2-) [GO_REF:0000123]
   occurs in: cytosol [GO_REF:0000123]
   part of: L-homoserine biosynthetic process [GO_REF:0000123]
   provides input for step 2 (HOM2 aspartate-semialdehyde dehydrogenase (NADP+) activity) [automatically integrated combinatorial: GO_REF:0000123]

2. aspartate-semialdehyde dehydrogenase (NADP+) activity, enabled by HOM2 [automatically integrated combinatorial: GO_REF:0000123]
   hydron + 4-phosphonato-L-aspartic acid(2-) + NADPH(4-) => hydrogenphosphate + L-aspartic acid 4-semialdehyde zwitterion + NADP(3-) [GO_REF:0000123]
   occurs in: cytosol [GO_REF:0000123]
   part of: L-homoserine biosynthetic process [GO_REF:0000123]
   provides input for step 3 (HOM6 homoserine dehydrogenase activity) [automatically integrated combinatorial: GO_REF:0000123]

3. homoserine dehydrogenase activity, enabled by HOM6 [automatically integrated combinatorial: GO_REF:0000123]
   NAD(P)H + hydron + L-aspartic acid 4-semialdehyde zwitterion => NAD(P)(+) + L-homoserine zwitterion [GO_REF:0000123]
   occurs in: cytosol [GO_REF:0000123]
   part of: L-homoserine biosynthetic process [GO_REF:0000123]

Gene products: HOM2, HOM3, HOM6

Model: L-homoserine biosynthesis